Pi16 (MGI:MGI:1921366)
Organism: Mus musculus
Type: Gene Ontology causal activity model

Annotated activities:
- Pi16 acts causally upstream of or within negative regulation of cell growth involved in cardiac muscle cell development [sequence orthology: PMID 17909105]
Other statements:
- Pi16 (located in extracellular region) [direct assay: PMID 17909105]